Ortholog: RNA polymerase-associated protein CTR9
KEGG ortholog K15176
Symbol: CTR9

Functional classification:
- KEGG Orthology (KO) > Brite Hierarchies > Protein families: genetic information processing > Transcription machinery
- Transcription machinery > Eukaryotic type > RNA polymerase II system > Other transcription-related factors > PAF1 complex

Genes in model organisms:
- Homo sapiens (human): CTR9
- Mus musculus (house mouse): Ctr9
- Drosophila melanogaster (fruit fly): Ctr9, CG9899
- Caenorhabditis elegans (nematode): ctr-9
- Saccharomyces cerevisiae (budding yeast): CTR9
- Arabidopsis thaliana (thale cress): ELF8
- Rattus norvegicus (rat): Ctr9
- Danio rerio (zebrafish): ctr9
- Schizosaccharomyces pombe (fission yeast): tpr1
- Oryza sativa japonica (Japanese rice): 4343217

References:
- Zhu B et al. The human PAF complex coordinates transcription with events downstream of RNA synthesis. Genes Dev 19:1668-73 (2005) doi:10.1101/gad.1292105
- Sheldon KE et al. A Requirement for the Saccharomyces cerevisiae Paf1 complex in snoRNA 3' end formation. Mol Cell 20:225-36 (2005) doi:10.1016/j.molcel.2005.08.026
